Pathway figure: Metabolic flux distribution of P
Paper: Response of Pseudomonas putida KT2440 to Increased NADH and ATP Demand. Birgitta E. Ebert, et al. Appl Environ Microbiol. 2011 Sep;77(18):6597-6605. PMC3187158, F2

Caption: Metabolic flux distribution of P. putida KT2440 grown in the presence of different amounts of DNP (A) and during overexpression of NADH oxidase (B). In panel A, the numbers in each list (from top to bottom) represent reaction rates for growth of P. putida KT2440 in the presence of 0, 300, 500, 700, and 1,100 mg liter−1 DNP. In panel B, rates in each list (from top to bottom) are given for the reference strain P. putida KT2440(pCOM10) and for P. putida KT2440(pCOM10-nox) induced with 0.002% (vol/vol) and 0.05% (vol/vol) DCPK. On average, the 95% confidence intervals were between 5% and 10% for the major fluxes. Fluxes around the glucose-6-phosphate node and the TCA cycle could be determined only with higher uncertainties. The nonzero fluxes through the glyoxylate shunt in panel A (top values) are a consequence of the very high biomass yields determined for the reference state and the culture containing 300 mg liter−1 DNP. If this pathway was excluded, the carbon balance did not close. Abbreviations: GLC, glucose; G6P, glucose-6-phosphate; F6P, fructose-6-phosphate; E4P, erythrose-4-phosphate; S7P, seduheptulose-7-phosphate; T3P, triose-3-phosphate; PGA, 3-phosphoglycerate; OGA, 2-oxoglutarate; PYR, pyruvate; MAL, malate; OAA, oxaloacetate; PEP, phosphoenolpyruvate; ACCOA, acetyl coenzyme A; ICT, isocitrate; 6PG, 6-phosphogluconate; Rib5P, ribose-5-phosphate.
